RHEA:59196: icosanoyl-AMP + holo-[(phenol)carboxyphthiodiolenone synthase] = icosanoyl-[(phenol)carboxyphthiodiolenone synthase] + AMP + H(+)

Participants:
- icosanoyl-AMP [icosanoyl-AMP(1−)]: CHEBI:142979; formula C30H51N5O8P, charge -1; SMILES CCCCCCCCCCCCCCCCCCCC(=O)OP(=O)([O-])OC[C@H]1O[C@@H](n2cnc3c(N)ncnc32)[C@H](O)[C@@H]1O
- holo-[(phenol)carboxyphthiodiolenone synthase]: GENERIC:14271; reactive part O-(pantetheine-4'-phosphoryl)-L-serine residue (CHEBI:64479)
- icosanoyl-[(phenol)carboxyphthiodiolenone synthase]: GENERIC:14985; reactive part O-(S-eicosanoylpantetheine-4'-phosphoryl)-L-serine residue (CHEBI:87848)
- AMP [adenosine 5'-monophosphate(2−)]: CHEBI:456215; formula C10H12N5O7P, charge -2; SMILES Nc1ncnc2c1ncn2[C@@H]1O[C@H](COP(=O)([O-])[O-])[C@@H](O)[C@H]1O
- H(+) [hydron]: CHEBI:15378; formula H, charge 1; SMILES [H+]
Reaction SMILES (left to right): CCCCCCCCCCCCCCCCCCCC(=O)OP(=O)([O-])OC[C@H]1O[C@@H](N2/C=N\C3=C2N=CN=C3N)[C@H](O)[C@@H]1O.*N[C@@H](COP(=O)([O-])OCC(C)(C)[C@@H](O)C(=O)NCCC(=O)NCCS)C(*)=O>>*N[C@@H](COP(=O)([O-])OCC(C)(C)[C@@H](O)C(=O)NCCC(=O)NCCSC(=O)CCCCCCCCCCCCCCCCCCC)C(*)=O.NC1=NC=NC2=C1N=CN2[C@@H]1O[C@H](COP(=O)([O-])[O-])[C@@H](O)[C@H]1O.[H+]
Status: approved, chemically balanced.
Cross-references: MetaCyc RXN-18546
Specific form of: a long-chain fatty acyl-AMP + holo-[(phenol)carboxyphthiodiolenone synthase] = a long-chain fatty acyl-[(phenol)carboxyphthiodiolenone synthase] + AMP + H(+) (RHEA:64664)

Literature: PMID:25561717, PMID:20553505, PMID:9201977
